Pathway: glycerophospholipid metabolism
Organism: Xanthomonas euvesicatoria pv. vesicatoria (strain 85-10) (Xanthomonas campestris pv. vesicatoria)

Class: Membrane lipid metabolism

Member: Glycerol-3-phosphate dehydrogenase [NAD(P)+], gene gpsA (XCV0207), UniProt Q3BZ75, EC 1.1.1.94
  dihydroxyacetone phosphate + NADH + H(+) => sn-glycerol 3-phosphate + NAD(+) [RHEA:11092]
  dihydroxyacetone phosphate + NADPH + H(+) => sn-glycerol 3-phosphate + NADP(+) [RHEA:11096]
  Location: Cytoplasm
  Evidence for the pathway: by sequence model
